RHEA:11040: imidazoleglycerol-phosphate dehydratase (part 2 of 3)

Enzyme classification: EC 4.2.1.19, imidazoleglycerol-phosphate dehydratase
Equation: D-erythro-1-(imidazol-4-yl)glycerol 3-phosphate = 3-(imidazol-4-yl)-2-oxopropyl phosphate + H2O
Left side:
- D-erythro-1-(imidazol-4-yl)glycerol 3-phosphate [D-erythro-1-(imidazol-4-yl)glycerol 3-phosphate(2−)]: CHEBI:58278; formula C6H9N2O6P, charge -2; SMILES O=P([O-])([O-])OC[C@@H](O)[C@@H](O)c1c[nH]cn1
Right side:
- 3-(imidazol-4-yl)-2-oxopropyl phosphate [3-(imidazol-4-yl)-2-oxopropyl phosphate(2−)]: CHEBI:57766; formula C6H7N2O5P, charge -2; SMILES O=C(COP(=O)([O-])[O-])Cc1c[nH]cn1
- H2O [water]: CHEBI:15377; formula H2O, charge 0; SMILES O
Reaction SMILES (left to right): O=P([O-])([O-])OC[C@@H](O)[C@@H](O)C1=CNC=N1>>O=C(COP(=O)([O-])[O-])CC1=CNC=N1.[H]O[H]
Status: approved, chemically balanced.
Gene Ontology function: GO:0004424 imidazoleglycerol-phosphate dehydratase activity
Cross-references: EcoCyc IMIDPHOSDEHYD-RXN; MetaCyc IMIDPHOSDEHYD-RXN; KEGG R03457

- Deinococcus geothermalis (strain DSM 11300 / CIP 105573 / AG-3a): hisB, Imidazoleglycerol-phosphate dehydratase (Q1IZQ5; by sequence model)
- Deinococcus radiodurans (strain ATCC 13939 / DSM 20539 / JCM 16871 / CCUG 27074 / LMG 4051 / NBRC 15346 / NCIMB 9279 / VKM B-1422 / R1): hisB, Imidazoleglycerol-phosphate dehydratase (Q9RX91; by sequence model)
- Desulfitobacterium hafniense (strain Y51): hisB, Imidazoleglycerol-phosphate dehydratase (Q24QJ2; by sequence model)
- Desulforamulus reducens (strain ATCC BAA-1160 / DSM 100696 / MI-1) (Desulfotomaculum reducens): hisB, Imidazoleglycerol-phosphate dehydratase (A4J710; by sequence model)
- Desulforudis audaxviator (strain MP104C): hisB, Imidazoleglycerol-phosphate dehydratase (B1I559; by sequence model)
- Desulfosudis oleivorans (strain DSM 6200 / JCM 39069 / Hxd3) (Desulfococcus oleovorans): hisB, Imidazoleglycerol-phosphate dehydratase (A8ZUC7; by sequence model)
- Desulfotalea psychrophila (strain LSv54 / DSM 12343): hisB, Imidazoleglycerol-phosphate dehydratase (Q6ANL7; by sequence model)
- Dictyoglomus thermophilum (strain ATCC 35947 / DSM 3960 / H-6-12): hisB, Imidazoleglycerol-phosphate dehydratase (B5YE87; by sequence model)
- Dictyoglomus turgidum (strain DSM 6724 / Z-1310): hisB, Imidazoleglycerol-phosphate dehydratase (B8E2C5; by sequence model)
- Dinoroseobacter shibae (strain DSM 16493 / NCIMB 14021 / DFL 12): hisB, Imidazoleglycerol-phosphate dehydratase (A8LQZ6; by sequence model)
- Ectopseudomonas mendocina (strain ymp) (Pseudomonas mendocina): hisB, Imidazoleglycerol-phosphate dehydratase (A4Y087; by sequence model)
- Endomicrobium trichonymphae: hisB, Imidazoleglycerol-phosphate dehydratase (B1H0E9; by sequence model)
- Eremothecium gossypii (strain ATCC 10895 / CBS 109.51 / FGSC 9923 / NRRL Y-1056) (Yeast) (Ashbya gossypii): HIS3, Imidazoleglycerol-phosphate dehydratase (Q75B47)
- Erythrobacter litoralis (strain HTCC2594): hisB, Imidazoleglycerol-phosphate dehydratase (Q2N8I5; by sequence model)
- Escherichia coli (strain K12): hisB, Histidine biosynthesis bifunctional protein HisB (P06987; by sequence model)
- Escherichia coli O157:H7: hisB, Histidine biosynthesis bifunctional protein HisB (Q9S5G5; by sequence model)
- Escherichia coli O6:H1 (strain CFT073 / ATCC 700928 / UPEC): hisB, Histidine biosynthesis bifunctional protein HisB (Q8FG50; by sequence model)
- Exiguobacterium sp. (strain ATCC BAA-1283 / AT1b): hisB, Imidazoleglycerol-phosphate dehydratase (C4L173; by sequence model)
- Frankia casuarinae (strain DSM 45818 / CECT 9043 / HFP020203 / CcI3): hisB, Imidazoleglycerol-phosphate dehydratase (Q2J8L0; by sequence model)
- Geobacillus kaustophilus (strain HTA426): hisB, Imidazoleglycerol-phosphate dehydratase (Q5KVC7; by sequence model)
- Geobacillus sp. (strain WCH70): hisB, Imidazoleglycerol-phosphate dehydratase (C5D7P1; by sequence model)
- Geobacillus thermodenitrificans (strain NG80-2): hisB, Imidazoleglycerol-phosphate dehydratase (A4ISR5; by sequence model)
- Geobacter metallireducens (strain ATCC 53774 / DSM 7210 / GS-15): hisB, Imidazoleglycerol-phosphate dehydratase (Q39YP5; by sequence model)
- Geobacter sp. (strain M21): hisB, Imidazoleglycerol-phosphate dehydratase (C6E7F7; by sequence model)
- Geobacter sulfurreducens (strain ATCC 51573 / DSM 12127 / PCA): hisB, Imidazoleglycerol-phosphate dehydratase (P60885; by sequence model)
- Geotalea daltonii (strain DSM 22248 / JCM 15807 / FRC-32) (Geobacter daltonii): hisB, Imidazoleglycerol-phosphate dehydratase (B9M0L7; by sequence model)
- Geotalea uraniireducens (strain Rf4) (Geobacter uraniireducens): hisB, Imidazoleglycerol-phosphate dehydratase (A5G8T2; by sequence model)
- Gloeobacter violaceus (strain ATCC 29082 / PCC 7421): hisB, Imidazoleglycerol-phosphate dehydratase (Q7NMJ6; by sequence model)
- Gluconacetobacter diazotrophicus (strain ATCC 49037 / DSM 5601 / CCUG 37298 / CIP 103539 / LMG 7603 / PAl5): hisB, Imidazoleglycerol-phosphate dehydratase (A9GZY1; by sequence model)
- Gluconobacter oxydans (strain 621H) (Gluconobacter suboxydans): hisB, Imidazoleglycerol-phosphate dehydratase (Q5FTN7; by sequence model)
- Granulibacter bethesdensis (strain ATCC BAA-1260 / CGDNIH1): hisB, Imidazoleglycerol-phosphate dehydratase (Q0BPW9; by sequence model)
- Haemophilus influenzae (strain 86-028NP): hisB, Histidine biosynthesis bifunctional protein HisB (Q4QN72; by sequence model)
- Haemophilus influenzae (strain ATCC 51907 / DSM 11121 / KW20 / Rd): hisB, Histidine biosynthesis bifunctional protein HisB (P44327; by sequence model)
- Haemophilus influenzae (strain PittEE): hisB, Histidine biosynthesis bifunctional protein HisB (A5UA18; by sequence model)
- Haemophilus influenzae (strain PittGG): hisB, Histidine biosynthesis bifunctional protein HisB (A5UGY3; by sequence model)
- Hahella chejuensis (strain KCTC 2396): hisB, Imidazoleglycerol-phosphate dehydratase (Q2SMB5; by sequence model)
- Halalkalibacterium halodurans (strain ATCC BAA-125 / DSM 18197 / FERM 7344 / JCM 9153 / C-125) (Bacillus halodurans): hisB, Imidazoleglycerol-phosphate dehydratase (Q9K6Z3; by sequence model)
- Haloarcula marismortui (strain ATCC 43049 / DSM 3752 / JCM 8966 / VKM B-1809) (Halobacterium marismortui): hisB, Imidazoleglycerol-phosphate dehydratase (Q5UZF0; by sequence model)
- Halobacterium salinarum (strain ATCC 29341 / DSM 671 / R1): hisB, Imidazoleglycerol-phosphate dehydratase (B0R7J1; by sequence model)
- Halobacterium salinarum (strain ATCC 700922 / JCM 11081 / NRC-1) (Halobacterium halobium): hisB, Imidazoleglycerol-phosphate dehydratase (Q9HN13; by sequence model)
- Haloquadratum walsbyi (strain DSM 16790 / HBSQ001): hisB, Imidazoleglycerol-phosphate dehydratase (Q18DL1; by sequence model)
- Halorhodospira halophila (strain DSM 244 / SL1) (Ectothiorhodospira halophila (strain DSM 244 / SL1)): hisB, Imidazoleglycerol-phosphate dehydratase (A1WW08; by sequence model)
- Helicobacter hepaticus (strain ATCC 51449 / 3B1): hisB, Imidazoleglycerol-phosphate dehydratase (Q7VGJ6; by sequence model)
- Heliobacterium modesticaldum (strain ATCC 51547 / Ice1): hisB, Imidazoleglycerol-phosphate dehydratase (B0TDN0; by sequence model)
- Herminiimonas arsenicoxydans: hisB, Imidazoleglycerol-phosphate dehydratase (A4G9I9; by sequence model)
- Hydrogenobaculum sp. (strain Y04AAS1): hisB, Imidazoleglycerol-phosphate dehydratase (B4U7F2; by sequence model)
- Hydrogenovibrio crunogenus (strain DSM 25203 / XCL-2) (Thiomicrospira crunogena): hisB, Imidazoleglycerol-phosphate dehydratase (Q31E67; by sequence model)
- Hyphomonas neptunium (strain ATCC 15444): hisB, Imidazoleglycerol-phosphate dehydratase (Q0C636; by sequence model)
- Jannaschia sp. (strain CCS1): hisB, Imidazoleglycerol-phosphate dehydratase (Q28NK7; by sequence model)
- Janthinobacterium sp. (strain Marseille) (Minibacterium massiliensis): hisB, Imidazoleglycerol-phosphate dehydratase (A6T379; by sequence model)
- Kineococcus radiotolerans (strain ATCC BAA-149 / DSM 14245 / SRS30216): hisB, Imidazoleglycerol-phosphate dehydratase (A6WCV0; by sequence model)
- Klebsiella pneumoniae subsp. pneumoniae (strain ATCC 700721 / MGH 78578): hisB, Histidine biosynthesis bifunctional protein HisB (A6TBC5; by sequence model)
- Kluyveromyces lactis (strain ATCC 8585 / CBS 2359 / DSM 70799 / NBRC 1267 / NRRL Y-1140 / WM37) (Yeast) (Candida sphaerica): HIS3, Imidazoleglycerol-phosphate dehydratase (Q6CLR6)
- Kluyveromyces marxianus (Yeast) (Candida kefyr): HIS3, Imidazoleglycerol-phosphate dehydratase (Q6JV40)
- Komagataella pastoris (Yeast) (Pichia pastoris): HIS3, Imidazoleglycerol-phosphate dehydratase (Q92447)
- Koribacter versatilis (strain Ellin345): hisB, Imidazoleglycerol-phosphate dehydratase (Q1IKB4; by sequence model)
- Lachancea kluyveri (strain ATCC 58438 / CBS 3082 / BCRC 21498 / NBRC 1685 / JCM 7257 / NCYC 543 / NRRL Y-12651) (Yeast) (Saccharomyces kluyveri): HIS3, Imidazoleglycerol-phosphate dehydratase (Q02986)
- Lachnoclostridium phytofermentans (strain ATCC 700394 / DSM 18823 / ISDg) (Clostridium phytofermentans): hisB, Imidazoleglycerol-phosphate dehydratase (A9KNX4; by sequence model)
- Lacticaseibacillus casei (strain BL23) (Lactobacillus casei): hisB, Imidazoleglycerol-phosphate dehydratase (B3WED4; by sequence model)
- Lacticaseibacillus paracasei (strain ATCC 334 / BCRC 17002 / CCUG 31169 / CIP 107868 / KCTC 3260 / NRRL B-441) (Lactobacillus paracasei): hisB, Imidazoleglycerol-phosphate dehydratase (Q039B2; by sequence model)
- Lactiplantibacillus plantarum (strain ATCC BAA-793 / NCIMB 8826 / WCFS1) (Lactobacillus plantarum): hisB, Imidazoleglycerol-phosphate dehydratase (Q88UE0; by sequence model)
- Lactococcus lactis subsp. cremoris (strain MG1363): hisB, Imidazoleglycerol-phosphate dehydratase (A2RKS1; by sequence model)
- Lactococcus lactis subsp. cremoris (strain SK11): hisB, Imidazoleglycerol-phosphate dehydratase (Q02YW7; by sequence model)
- Lactococcus lactis subsp. lactis (strain IL1403) (Streptococcus lactis): hisB, Imidazoleglycerol-phosphate dehydratase (Q02134; by similarity)
- Laribacter hongkongensis (strain HLHK9): hisB, Imidazoleglycerol-phosphate dehydratase (C1DAK1; by sequence model)
- Legionella pneumophila (strain Lens): hisB, Histidine biosynthesis bifunctional protein HisB (Q5WX93; by sequence model)
- Legionella pneumophila (strain Paris): hisB, Histidine biosynthesis bifunctional protein HisB (Q5X5X1; by sequence model)
- Legionella pneumophila subsp. pneumophila (strain Philadelphia 1 / ATCC 33152 / DSM 7513): hisB, Histidine biosynthesis bifunctional protein HisB (Q5ZW89; by sequence model)
- Leifsonia xyli subsp. xyli (strain CTCB07): hisB, Imidazoleglycerol-phosphate dehydratase (Q6AE13; by sequence model)
- Leptospira biflexa serovar Patoc (strain Patoc 1 / ATCC 23582 / Paris): hisB, Imidazoleglycerol-phosphate dehydratase (B0SLU7; by sequence model)
- Leptospira biflexa serovar Patoc (strain Patoc 1 / Ames): hisB, Imidazoleglycerol-phosphate dehydratase (B0SDS4; by sequence model)
- Leptospira borgpetersenii serovar Hardjo-bovis (strain JB197): hisB, Imidazoleglycerol-phosphate dehydratase (Q04W74; by sequence model)
- Leptospira borgpetersenii serovar Hardjo-bovis (strain L550): hisB, Imidazoleglycerol-phosphate dehydratase (Q056S6; by sequence model)
- Leptospira interrogans serogroup Icterohaemorrhagiae serovar Lai (strain 56601): hisB, Imidazoleglycerol-phosphate dehydratase (Q8F9R6; by sequence model)
- Leptospira interrogans serogroup Icterohaemorrhagiae serovar copenhageni (strain Fiocruz L1-130): hisB, Imidazoleglycerol-phosphate dehydratase (P61660; by sequence model)
- Leuconostoc mesenteroides subsp. mesenteroides (strain ATCC 8293 / DSM 20343 / BCRC 11652 / CCM 1803 / JCM 6124 / NCDO 523 / NBRC 100496 / NCIMB 8023 / NCTC 12954 / NRRL B-1118 / 37Y): hisB, Imidazoleglycerol-phosphate dehydratase (Q03VX7; by sequence model)
- Limosilactobacillus fermentum (strain NBRC 3956 / LMG 18251) (Lactobacillus fermentum): hisB, Imidazoleglycerol-phosphate dehydratase (B2GBR2; by sequence model)
- Listeria innocua serovar 6a (strain ATCC BAA-680 / CLIP 11262): hisB, Imidazoleglycerol-phosphate dehydratase (Q92E85; by sequence model)
- Listeria monocytogenes serotype 4a (strain HCC23): hisB, Imidazoleglycerol-phosphate dehydratase (B8DA59; by sequence model)
- Listeria monocytogenes serotype 4b (strain CLIP80459): hisB, Imidazoleglycerol-phosphate dehydratase (C1L0J5; by sequence model)
- Listeria monocytogenes serotype 4b (strain F2365): hisB, Imidazoleglycerol-phosphate dehydratase (Q722Y4; by sequence model)
- Listeria monocytogenes serovar 1/2a (strain ATCC BAA-679 / EGD-e): hisB, Imidazoleglycerol-phosphate dehydratase (Q8Y9G2; by sequence model)
- Listeria welshimeri serovar 6b (strain ATCC 35897 / DSM 20650 / CCUG 15529 / CIP 8149 / NCTC 11857 / SLCC 5334 / V8): hisB, Imidazoleglycerol-phosphate dehydratase (A0AG18; by sequence model)
- Magnetococcus marinus (strain ATCC BAA-1437 / JCM 17883 / MC-1): hisB, Imidazoleglycerol-phosphate dehydratase (A0LBT6; by sequence model)
- Mannheimia succiniciproducens (strain KCTC 0769BP / MBEL55E): hisB, Histidine biosynthesis bifunctional protein HisB (Q65RB3; by sequence model)
- Maridesulfovibrio salexigens (strain ATCC 14822 / DSM 2638 / NCIMB 8403 / VKM B-1763) (Desulfovibrio salexigens): hisB, Imidazoleglycerol-phosphate dehydratase (C6BSE1; by sequence model)
- Marinobacter nauticus (strain ATCC 700491 / DSM 11845 / VT8) (Marinobacter aquaeolei): hisB, Imidazoleglycerol-phosphate dehydratase (A1U5H8; by sequence model)
- Marinomonas sp. (strain MWYL1): hisB, Imidazoleglycerol-phosphate dehydratase (A6VTA8; by sequence model)
- Maudiozyma humilis (Sour dough yeast) (Kazachstania humilis): HIS3, Imidazoleglycerol-phosphate dehydratase (H9C4A4)
- Mesorhizobium japonicum (strain LMG 29417 / CECT 9101 / MAFF 303099) (Mesorhizobium loti (strain MAFF 303099)): hisB, Imidazoleglycerol-phosphate dehydratase (Q98CT7; by sequence model)
- Metallosphaera sedula (strain ATCC 51363 / DSM 5348 / JCM 9185 / NBRC 15509 / TH2): hisB, Imidazoleglycerol-phosphate dehydratase (A4YI33; by sequence model)
- Methanobrevibacter smithii (strain ATCC 35061 / DSM 861 / OCM 144 / PS): hisB, Imidazoleglycerol-phosphate dehydratase (A5UMI3; by sequence model)
- Methanocaldococcus jannaschii (strain ATCC 43067 / DSM 2661 / JAL-1 / JCM 10045 / NBRC 100440) (Methanococcus jannaschii): hisB, Imidazoleglycerol-phosphate dehydratase (Q58109; by sequence model)
- Methanocella arvoryzae (strain DSM 22066 / NBRC 105507 / MRE50): hisB, Imidazoleglycerol-phosphate dehydratase (Q0W0J2; by sequence model)
- Methanococcoides burtonii (strain DSM 6242 / NBRC 107633 / OCM 468 / ACE-M): hisB, Imidazoleglycerol-phosphate dehydratase (Q12WC5; by sequence model)
- Methanococcus aeolicus (strain ATCC BAA-1280 / DSM 17508 / OCM 812 / Nankai-3): hisB, Imidazoleglycerol-phosphate dehydratase (A6UTB1; by sequence model)
- Methanococcus maripaludis (strain C5 / ATCC BAA-1333): hisB, Imidazoleglycerol-phosphate dehydratase (A4FYS8; by sequence model)
- Methanococcus maripaludis (strain C6 / ATCC BAA-1332): hisB, Imidazoleglycerol-phosphate dehydratase (A9A756; by sequence model)
- Methanococcus maripaludis (strain C7 / ATCC BAA-1331): hisB, Imidazoleglycerol-phosphate dehydratase (A6VJJ9; by sequence model)
- Methanococcus maripaludis (strain DSM 14266 / JCM 13030 / NBRC 101832 / S2 / LL): hisB, Imidazoleglycerol-phosphate dehydratase (P60888; by sequence model)
- Methanococcus vannielii (strain ATCC 35089 / DSM 1224 / JCM 13029 / OCM 148 / SB): hisB, Imidazoleglycerol-phosphate dehydratase (A6UN45; by sequence model)
- Methanoculleus marisnigri (strain ATCC 35101 / DSM 1498 / JR1): hisB, Imidazoleglycerol-phosphate dehydratase (A3CTR8; by sequence model)
- Methanopyrus kandleri (strain AV19 / DSM 6324 / JCM 9639 / NBRC 100938): hisB, Imidazoleglycerol-phosphate dehydratase (P58879; by sequence model)
- Methanoregula boonei (strain DSM 21154 / JCM 14090 / 6A8): hisB, Imidazoleglycerol-phosphate dehydratase (A7I774; by sequence model)
- Methanosarcina acetivorans (strain ATCC 35395 / DSM 2834 / JCM 12185 / C2A): hisB, Imidazoleglycerol-phosphate dehydratase (P58878; by sequence model)
- Methanosarcina barkeri (strain Fusaro / DSM 804): hisB, Imidazoleglycerol-phosphate dehydratase (Q46CW9; by sequence model)
- Methanosarcina mazei (strain ATCC BAA-159 / DSM 3647 / Goe1 / Go1 / JCM 11833 / OCM 88) (Methanosarcina frisia): hisB, Imidazoleglycerol-phosphate dehydratase (Q8PWS1; by sequence model)
- Methanosphaera stadtmanae (strain ATCC 43021 / DSM 3091 / JCM 11832 / MCB-3): hisB, Imidazoleglycerol-phosphate dehydratase (Q2NHQ1; by sequence model)
- Methanosphaerula palustris (strain ATCC BAA-1556 / DSM 19958 / E1-9c): hisB, Imidazoleglycerol-phosphate dehydratase (B8GJY3; by sequence model)
- Methanospirillum hungatei JF-1 (strain ATCC 27890 / DSM 864 / NBRC 100397 / JF-1): hisB, Imidazoleglycerol-phosphate dehydratase (Q2FN13; by sequence model)
- Methanothermobacter thermautotrophicus (strain ATCC 29096 / DSM 1053 / JCM 10044 / NBRC 100330 / Delta H) (Methanobacterium thermoautotrophicum): hisB, Imidazoleglycerol-phosphate dehydratase (Q50504; by sequence model)
- Methylibium petroleiphilum (strain ATCC BAA-1232 / LMG 22953 / PM1): hisB, Imidazoleglycerol-phosphate dehydratase (A2SE06; by sequence model)
- Methylobacillus flagellatus (strain ATCC 51484 / DSM 6875 / VKM B-1610 / KT): hisB, Imidazoleglycerol-phosphate dehydratase (Q1H4R5; by sequence model)
- Methylobacterium radiotolerans (strain ATCC 27329 / DSM 1819 / JCM 2831 / NBRC 15690 / NCIMB 10815 / 0-1): hisB, Imidazoleglycerol-phosphate dehydratase (B1LU98; by sequence model)
- Methylocella silvestris (strain DSM 15510 / CIP 108128 / LMG 27833 / NCIMB 13906 / BL2): hisB, Imidazoleglycerol-phosphate dehydratase (B8EM89; by sequence model)
- Methylococcus capsulatus (strain ATCC 33009 / NCIMB 11132 / Bath): hisB, Imidazoleglycerol-phosphate dehydratase (Q603K0; by sequence model)
- Methylorubrum extorquens (strain CM4 / NCIMB 13688) (Methylobacterium extorquens): hisB, Imidazoleglycerol-phosphate dehydratase (B7KPM4; by sequence model)
- Methylorubrum extorquens (strain PA1) (Methylobacterium extorquens): hisB, Imidazoleglycerol-phosphate dehydratase (A9W5T6; by sequence model)
- Methylorubrum populi (strain ATCC BAA-705 / NCIMB 13946 / BJ001) (Methylobacterium populi): hisB, Imidazoleglycerol-phosphate dehydratase (B1ZAD1; by sequence model)
- Microcystis aeruginosa (strain NIES-843 / IAM M-2473): hisB, Imidazoleglycerol-phosphate dehydratase (B0JJ52; by sequence model)
- Moorella thermoacetica (strain ATCC 39073 / JCM 9320): hisB, Imidazoleglycerol-phosphate dehydratase (Q2RGV9; by sequence model)
- Mycobacterium avium (strain 104): hisB, Imidazoleglycerol-phosphate dehydratase (A0QHI0; by sequence model)
- Mycobacterium bovis (strain ATCC BAA-935 / AF2122/97): hisB, Imidazoleglycerol-phosphate dehydratase (P64369; by sequence model)
- Mycobacterium bovis (strain BCG / Pasteur 1173P2): hisB, Imidazoleglycerol-phosphate dehydratase (A1KJ17; by sequence model)
- Mycobacterium bovis (strain BCG / Tokyo 172 / ATCC 35737 / TMC 1019): hisB, Imidazoleglycerol-phosphate dehydratase (C1ANM3; by sequence model)
- Mycobacterium leprae (strain Br4923): hisB, Imidazoleglycerol-phosphate dehydratase (B8ZRB1; by sequence model)
- Mycobacterium leprae (strain TN): hisB, Imidazoleglycerol-phosphate dehydratase (Q9X7B9; by sequence model)
- Mycobacterium marinum (strain ATCC BAA-535 / M): hisB, Imidazoleglycerol-phosphate dehydratase (B2HQA4; by sequence model)
- Mycobacterium sp. (strain JLS): hisB, Imidazoleglycerol-phosphate dehydratase (A3Q129; by sequence model)
- Mycobacterium sp. (strain KMS): hisB, Imidazoleglycerol-phosphate dehydratase (A1UHK6; by sequence model)
- Mycobacterium sp. (strain MCS): hisB, Imidazoleglycerol-phosphate dehydratase (Q1B7G6; by sequence model)
- Mycobacterium tuberculosis (strain ATCC 25177 / H37Ra): hisB, Imidazoleglycerol-phosphate dehydratase (A5U2V7; by sequence model)
- Mycobacterium tuberculosis (strain CDC 1551 / Oshkosh): hisB, Imidazoleglycerol-phosphate dehydratase (P9WML8; by sequence model)
- Mycobacterium ulcerans (strain Agy99): hisB, Imidazoleglycerol-phosphate dehydratase (A0PP16; by sequence model)
- Mycolicibacterium gilvum (strain PYR-GCK) (Mycobacterium gilvum (strain PYR-GCK)): hisB, Imidazoleglycerol-phosphate dehydratase (A4T9M6; by sequence model)
- Mycolicibacterium paratuberculosis (strain ATCC BAA-968 / K-10) (Mycobacterium paratuberculosis): hisB, Imidazoleglycerol-phosphate dehydratase (P60886; by sequence model)
- Mycolicibacterium smegmatis (strain ATCC 700084 / mc(2)155) (Mycobacterium smegmatis): hisB, Imidazoleglycerol-phosphate dehydratase (A0QX83; by sequence model)
- Mycolicibacterium vanbaalenii (strain DSM 7251 / JCM 13017 / BCRC 16820 / KCTC 9966 / NRRL B-24157 / PYR-1) (Mycobacterium vanbaalenii): hisB, Imidazoleglycerol-phosphate dehydratase (A1T8W3; by sequence model)
- Natronomonas pharaonis (strain ATCC 35678 / DSM 2160 / CIP 103997 / JCM 8858 / NBRC 14720 / NCIMB 2260 / Gabara) (Halobacterium pharaonis): hisB, Imidazoleglycerol-phosphate dehydratase (Q3IRM3; by sequence model)
- Nautilia profundicola (strain ATCC BAA-1463 / DSM 18972 / AmH): hisB, Imidazoleglycerol-phosphate dehydratase (B9LAD4; by sequence model)
- Neisseria gonorrhoeae (strain ATCC 700825 / FA 1090): hisB, Imidazoleglycerol-phosphate dehydratase (Q5F7D6; by sequence model)
- Neisseria meningitidis serogroup A / serotype 4A (strain DSM 15465 / Z2491): hisB, Imidazoleglycerol-phosphate dehydratase (P64370; by sequence model)
- Neisseria meningitidis serogroup B (strain ATCC BAA-335 / MC58): hisB, Imidazoleglycerol-phosphate dehydratase (P64371; by sequence model)
- Neisseria meningitidis serogroup C (strain 053442): hisB, Imidazoleglycerol-phosphate dehydratase (A9M186; by sequence model)
- Neisseria meningitidis serogroup C / serotype 2a (strain ATCC 700532 / DSM 15464 / FAM18): hisB, Imidazoleglycerol-phosphate dehydratase (A1KV07; by sequence model)
- Neurospora crassa (strain ATCC 24698 / 74-OR23-1A / CBS 708.71 / DSM 1257 / FGSC 987): 65E11.030, Imidazoleglycerol-phosphate dehydratase (Q9HEG3)
- Nitratidesulfovibrio vulgaris (strain ATCC 29579 / DSM 644 / CCUG 34227 / NCIMB 8303 / VKM B-1760 / Hildenborough) (Desulfovibrio vulgaris): hisB, Imidazoleglycerol-phosphate dehydratase (P61659; by sequence model)
- Nitratidesulfovibrio vulgaris (strain DP4) (Desulfovibrio vulgaris): hisB, Imidazoleglycerol-phosphate dehydratase (A1VEV3; by sequence model)
- Nitratidesulfovibrio vulgaris (strain DSM 19637 / Miyazaki F) (Desulfovibrio vulgaris): hisB, Imidazoleglycerol-phosphate dehydratase (B8DNB6; by sequence model)
- Nitratiruptor sp. (strain SB155-2): hisB, Imidazoleglycerol-phosphate dehydratase (A6Q330; by sequence model)
- Nitrobacter hamburgensis (strain DSM 10229 / NCIMB 13809 / X14): hisB, Imidazoleglycerol-phosphate dehydratase (Q1QRX4; by sequence model)
- Nitrobacter winogradskyi (strain ATCC 25391 / DSM 10237 / CIP 104748 / NCIMB 11846 / Nb-255): hisB, Imidazoleglycerol-phosphate dehydratase (Q3SWE7; by sequence model)
- Nitrosococcus oceani (strain ATCC 19707 / BCRC 17464 / JCM 30415 / NCIMB 11848 / C-107): hisB, Imidazoleglycerol-phosphate dehydratase (Q3J6Q4; by sequence model)
- Nitrosomonas europaea (strain ATCC 19718 / CIP 103999 / KCTC 2705 / NBRC 14298): hisB, Imidazoleglycerol-phosphate dehydratase (Q82WM4; by sequence model)
- Nitrosomonas eutropha (strain DSM 101675 / C91 / Nm57): hisB, Imidazoleglycerol-phosphate dehydratase (Q0AEU4; by sequence model)
- Nitrosospira multiformis (strain ATCC 25196 / NCIMB 11849 / C 71): hisB, Imidazoleglycerol-phosphate dehydratase (Q2YAU7; by sequence model)
- Nocardia farcinica (strain IFM 10152): hisB, Imidazoleglycerol-phosphate dehydratase (Q5YYP8; by sequence model)
- Nocardioides sp. (strain ATCC BAA-499 / JS614): hisB, Imidazoleglycerol-phosphate dehydratase (A1SL60; by sequence model)
- Nostoc sp. (strain PCC 7120 / SAG 25.82 / UTEX 2576): hisB, Imidazoleglycerol-phosphate dehydratase (Q05068; by sequence model)
- Novosphingobium aromaticivorans (strain ATCC 700278 / DSM 12444 / CCUG 56034 / CIP 105152 / NBRC 16084 / F199): hisB, Imidazoleglycerol-phosphate dehydratase (Q2G9M2; by sequence model)
- Oceanobacillus iheyensis (strain DSM 14371 / CIP 107618 / JCM 11309 / KCTC 3954 / HTE831): hisB, Imidazoleglycerol-phosphate dehydratase (Q8ESR9; by sequence model)
- Oleidesulfovibrio alaskensis (strain ATCC BAA-1058 / DSM 17464 / G20) (Desulfovibrio alaskensis): hisB, Imidazoleglycerol-phosphate dehydratase (Q311Y0; by sequence model)
- Paenarthrobacter aurescens (strain TC1): hisB, Imidazoleglycerol-phosphate dehydratase (A1R559; by sequence model)
- Paraburkholderia phymatum (strain DSM 17167 / CIP 108236 / LMG 21445 / STM815) (Burkholderia phymatum): hisB, Imidazoleglycerol-phosphate dehydratase (B2JHY3; by sequence model)
- Paraburkholderia phytofirmans (strain DSM 17436 / LMG 22146 / PsJN) (Burkholderia phytofirmans): hisB, Imidazoleglycerol-phosphate dehydratase (B2SZ63; by sequence model)
- Paraburkholderia xenovorans (strain LB400): hisB, Imidazoleglycerol-phosphate dehydratase (Q13TQ6; by sequence model)
- Paracidovorax citrulli (strain AAC00-1) (Acidovorax citrulli): hisB, Imidazoleglycerol-phosphate dehydratase (A1TKZ1; by sequence model)
- Paracoccus denitrificans (strain Pd 1222): hisB, Imidazoleglycerol-phosphate dehydratase (A1B384; by sequence model)
- Parafrankia sp. (strain EAN1pec): hisB, Imidazoleglycerol-phosphate dehydratase (A8LGQ5; by sequence model)
- Paramagnetospirillum magneticum (strain ATCC 700264 / AMB-1) (Magnetospirillum magneticum): hisB, Imidazoleglycerol-phosphate dehydratase (Q2VYI7; by sequence model)
- Parasynechococcus marenigrum (strain WH8102): hisB, Imidazoleglycerol-phosphate dehydratase (Q7U9M8; by sequence model)
- Parvibaculum lavamentivorans (strain DS-1 / DSM 13023 / NCIMB 13966): hisB, Imidazoleglycerol-phosphate dehydratase (A7HSH4; by sequence model)
- Pasteurella multocida (strain Pm70): hisB, Histidine biosynthesis bifunctional protein HisB (P57920; by sequence model)
- Pectobacterium atrosepticum (strain SCRI 1043 / ATCC BAA-672) (Erwinia carotovora subsp. atroseptica): hisB, Histidine biosynthesis bifunctional protein HisB (Q6D409; by sequence model)
- Pelagibacter ubique (strain HTCC1062): hisB, Imidazoleglycerol-phosphate dehydratase (Q4FNT4; by sequence model)
- Pelobacter propionicus (strain DSM 2379 / NBRC 103807 / OttBd1): hisB, Imidazoleglycerol-phosphate dehydratase (A1ATG7; by sequence model)
- Pelodictyon phaeoclathratiforme (strain DSM 5477 / BU-1): hisB, Imidazoleglycerol-phosphate dehydratase (B4SD35; by sequence model)
- Pelotomaculum thermopropionicum (strain DSM 13744 / JCM 10971 / SI): hisB, Imidazoleglycerol-phosphate dehydratase (A5CZ77; by sequence model)
- Persephonella marina (strain DSM 14350 / EX-H1): hisB, Imidazoleglycerol-phosphate dehydratase (C0QUG8; by sequence model)
- Phaffia rhodozyma (Yeast) (Xanthophyllomyces dendrorhous): HIS3, Imidazoleglycerol-phosphate dehydratase (O94153)
- Phenylobacterium zucineum (strain HLK1): hisB, Imidazoleglycerol-phosphate dehydratase (B4RBJ4; by sequence model)
- Photobacterium profundum (strain SS9): hisB, Histidine biosynthesis bifunctional protein HisB (P62455; by sequence model)
- Photorhabdus laumondii subsp. laumondii (strain DSM 15139 / CIP 105565 / TT01) (Photorhabdus luminescens subsp. laumondii): hisB, Histidine biosynthesis bifunctional protein HisB (Q7N6I2; by sequence model)
